Atp1a4 (MGI:MGI:1351335)
GO-CAM causal activity model. Organism: Mus musculus.

Annotated activities:
- Atp1a4 has P-type sodium:potassium-exchanging transporter activity; occurs in sperm [mutant phenotype: PMID 21187400]
- Atp1a4 has P-type sodium:potassium-exchanging transporter activity [direct assay: PMID 23229519]
- Atp1a4 acts causally upstream of or within fertilization [mutant phenotype: PMID 21187400]
- Atp1a4 acts causally upstream of or within flagellated sperm motility [mutant phenotype: PMID 21187400]
- Atp1a4 acts causally upstream of or within spermatogenesis [mutant phenotype: PMID 21187400]
- Atp1a4 acts causally upstream of or within regulation of membrane potential [mutant phenotype: PMID 21187400]
- Atp1a4 acts causally upstream of or within sodium ion transport (occurs in sperm) [mutant phenotype: PMID 21187400]